Pathway figure: RANK-mediated osteoclast cytoskeletal organization
Paper: c-Src Links a RANK/αvβ3 Integrin Complex to the Osteoclast Cytoskeleton. Takashi Izawa, et al. Mol Cell Biol. 2012 Jul;32(14):2943-2953. PMC3416198, F8
Automatic matches of the figure's words to Mus musculus gene names (unchecked): Src, Syk, Vav3, Sh3, Sh2

Caption: Model of RANK-mediated osteoclast cytoskeletal organization. Upon RANKL simulation, RANK migrates to c-Src-rich areas of the plasma membrane, where a 5-amino-acid, TRAF-6-interacting motif associates with the tyrosine kinase's SH2 domain in an activated αvβ3-dependent manner. The cytokine receptor and integrin form a complex mediated by c-Src, whose SH3 domain recognizes the β3 cytoplasmic tail. Liganded RANK and αvβ3 collaborate to induce a canonical signaling pathway involving c-Src, Syk Slp-76, Vav3, and Rac, which organize the osteoclast cytoskeleton.
